1,4-dihydroxy-2-naphthoate biosynthesis in Synechococcus sp. (strain ATCC 27144 / PCC 6301 / SAUG 1402/1) (Anacystis nidulans)

Class: Quinol/quinone metabolism

Sub-pathway: 1,4-dihydroxy-2-naphthoate from chorismate
Step 2 of 7: 2-succinyl-5-enolpyruvyl-6-hydroxy-3-cyclohexene-1-carboxylate synthase, gene menD (syc0121_d), UniProt Q5N5V7, EC 2.2.1.9
  isochorismate + 2-oxoglutarate + H(+) = 5-enolpyruvoyl-6-hydroxy-2-succinyl-cyclohex-3-ene-1-carboxylate + CO2 [RHEA:25593]
  Cofactors: Mg(2+), Mn(2+), thiamine diphosphate
  Evidence for the pathway: by sequence model
Step 7 of 7: 1,4-dihydroxy-2-naphthoyl-CoA hydrolase, gene syc2347_c, UniProt Q5MZI3, EC 3.1.2.28
  1,4-dihydroxy-2-naphthoyl-CoA + H2O = 1,4-dihydroxy-2-naphthoate + CoA + H(+) [RHEA:26309]
  Evidence for the pathway: by sequence model
